Rptn (MGI:MGI:1099055)
Organism: Mus musculus
Type: Gene Ontology causal activity model

Other statements:
- Rptn (located in cornified envelope) [PMID 14673151]